A KEGG ortholog group

[Diseases]
Seckel syndrome (H00992)

[Functional classification]
KEGG Orthology (KO) > Brite Hierarchies > Protein families: genetic information processing > Chromosome and associated proteins
Chromosome and associated proteins > Eukaryotic type > Centrosome formation proteins > Centriole proteins

The ortholog described above: ninein
KEGG ortholog K16476
Symbol: NIN

[Genes in model organisms]
Homo sapiens (human): NIN
Mus musculus (house mouse): Nin
Rattus norvegicus (rat): Nin
Danio rerio (zebrafish): nin

[References]
Lin CC et al. Characterization and functional aspects of human ninein isoforms that regulated by centrosomal targeting signals and evidence for docking sites to direct gamma-tubulin. Cell Cycle 5:2517-27 (2006) doi:10.4161/cc.5.21.3404
Stillwell EE et al. Human ninein is a centrosomal autoantigen recognized by CREST patient sera and plays a regulatory role in microtubule nucleation. Cell Cycle 3:923-30 (2004) doi:10.4161/cc.3.7.947
